a (3R)-3-hydroxydodecanoyl-[acp] (cpd48504) in ModelSEED biochemistry

formula C26H48N3O10PR2S, charge 0; SMILES *[NH2+][C@@H](COP(=O)([O-])OCC(C)(C)[C@@H](O)C(=O)NCCC(=O)NCCSC(=O)C[C@H](O)CCCCCCCCC)C(*)=O

MetaCyc 3R-Hydroxydodecanoyl-ACP

Consumed in:
- C14:0--phospho-alpha-Kdo-(2->6)-lipid IVA (Vibrio cholerae serogroup O1 El Tor) + a (3R)-3-hydroxydodecanoyl-[acp] <=> ACP + phospho-alpha-Kdo-lipid A (Vibrio cholerae serogroup O1 El Tor) (rxn57514)
- UDP-N-acetylglucosamine + a (3R)-3-hydroxydodecanoyl-[acp] <=> ACP + UDP-3-O-[(3R)-3-hydroxydodecanoyl]-N-acetyl-alpha-D-glucosamine (rxn58249)